Reaction: 1,2-Diacyl-sn-glycerol [side 1] = 1,2-Diacyl-sn-glycerol [side 2]
Mass and charge balanced. Transport between compartments.

The same reaction in each source database:
- ModelSEED: 1,2-Diacyl-sn-glycerol [inside] = 1,2-Diacyl-sn-glycerol [outside]

Names: TR_met771_c_v; TR_met771_c_r; TR_met771_c_p

Source identifiers: ModelSEED rxn32410, ModelSEED rxn32412, ModelSEED rxn32414
MetaNetX MNXR180158
